Pathway figure: Effect of the Seasonal Climatic Variations on the Flavonoid Accumulation in Vitis vinifera cvs. ‘Muscat Hamburg’ and ‘Victoria’ Grapes under the Double Cropping System
Paper: Effect of the Seasonal Climatic Variations on the Flavonoid Accumulation in Vitis vinifera cvs. ‘Muscat Hamburg’ and ‘Victoria’ Grapes under the Double Cropping System. Hao-Cheng Lu, et al. Foods. 2022 Jan;11(1):48. PMC8750161, F6

Caption: Effect of the growing season on the expression profiles of the flavonoid synthesis pathway during the development of the ‘Muscat Hamburg’ and ‘Victoria’ grapes in 2014. Heatmaps showed the log2 fold changes between seasons (winter season/summer season). Red block indicated higher gene expression in the winter season berries. Blue block indicated lower gene expression in the winter season berries. Boxes with bold margins indicated differentially expressed genes between the summer and the winter season berries.
